3,6,7,8-Tetrahydroxy-2-naphthoate
KEGG compound C21321

## Properties
- Formula: C11H8O6
- Exact mass: 236.0321
- Mol weight: 236.18

## Reactions
- 3,6,8-Trihydroxy-2-naphthoate + Reduced acceptor + Oxygen <=> 3,6,7,8-Tetrahydroxy-2-naphthoate + Acceptor + H2O (R11387, EC 1.14.-.-)
- 3,6,7,8-Tetrahydroxy-2-naphthoate <=> 3-Hydroxy-6,7,8-trimethoxy-2-naphthoate (R11388, EC 2.1.1.-)

## Pathways
- Biosynthesis of enediyne antibiotics (map01059)
- Metabolic pathways (map01100)
- Biosynthesis of secondary metabolites (map01110)

## Modules
- Kedarcidin 2-hydroxynaphthoate moiety biosynthesis, malonyl-CoA => 3,6,8-trihydroxy-2-naphthoate => 3-hydroxy-7,8-dimethoxy-6-isopropoxy-2-naphthoyl-CoA (M00831)

## Classification
- Lipids > PK  Polyketides > PK13 Aromatic polyketides > PK1302 Naphthalenes and naphthoquinones

## Cross-references
- PubChem: 319902568
